Reaction: 3-dehydro-4alpha-methylzymosterol (MNXM1371246) + CO2 (MNXM13) + NAD(P)H (MNXM162231) = NAD(P) (MNXM137) + 4beta-methylzymosterol-4alpha-carboxylate (MNXM732410)
Not balanced or not checked.

The same reaction in each source database:
- MetaCyc: 4alpha-carboxy-4beta-methyl-5alpha-cholesta-8,24-dien-3beta-ol + NAD(P)+ => 3-dehydro-4-methylzymosterol + NAD(P)H + CO2
- ModelSEED: 4alpha-Methylzymosterol-4-carboxylate + NAD-P-OR-NOP = CO2 + 3-Keto-4-methylzymosterol + NADH-P-OR-NOP

Names: RXN66-313.c; RXN66-313.r; 3beta-hydroxysteroid-4alpha-carboxylate 3-dehydrogenase (decarboxylating)
EC numbers: 1.1.1.170 (3beta-hydroxysteroid-4alpha-carboxylate 3-dehydrogenase (decarboxylating))
Source identifiers: MetaCyc RXN66-313, ModelSEED rxn26926, ModelSEED rxn26928
MetaNetX MNXR123713
